MNXR196889: reaction in the MetaNetX namespace

Reaction: (R)-benzodiazepinedione + diphosphate + AMP + H2O = anthranilate + ATP + L-tryptophan
Mass and charge balanced.
EC numbers: 6.3.2

The same reaction in each source database:
- MetaCyc RXN-15667: L-tryptophan + anthranilate + ATP => (R)-benzodiazepinedione + AMP + diphosphate + H2O
